Organism: Aromatoleum aromaticum (strain DSM 19018 / LMG 30748 / EbN1) (Azoarcus sp. (strain EbN1))

Sub-pathway: D-ribose 5-phosphate from D-ribulose 5-phosphate (non-oxidative stage)
Step 1 of 1: Ribose-5-phosphate isomerase A, gene rpiA (AZOSEA05700), UniProt Q5P7L9, EC 5.3.1.6
  aldehydo-D-ribose 5-phosphate = D-ribulose 5-phosphate [RHEA:14657]
  Evidence for the pathway: by sequence model

Pathway: pentose phosphate pathway (carbohydrate degradation) in Aromatoleum aromaticum (strain DSM 19018 / LMG 30748 / EbN1) (Azoarcus sp. (strain EbN1)).
